MNXR111225: reaction in the MetaNetX namespace

Reaction: UDP + G13030 = G00015 + UDP-N-acetyl-D-glucosamine
Not balanced or not checked.
Compounds:
- UDP (MNXM1102130; keggG:G10619)
- G13030 (MNXM9304; keggG:G13030)
- G00015 (MNXM4136; keggG:G00015)
- UDP-N-acetyl-D-glucosamine (MNXM736712; keggG:G10610)
EC numbers: 2.4.1.-

The same reaction in each source database:
- KEGG R07623: UDP-N-acetyl-D-glucosamine + G00015 <=> UDP + G13030
